Organism: Homo sapiens
Source: CollecTRI2
Regulator class: candidate transcription cofactor
Content: signed links from curated resources and from text mining of abstracts (ExTRI2); counts in brackets are statements of an increase or a decrease

Activated targets (83):
- RAP1A (RAP1A, member of RAS oncogene family): ExTRI2; PMID 23219753
- KIF11 (kinesin family member 11): ExTRI2; PMID 17939994
- RASSF1 (Ras association domain family member 1): ExTRI2; PMID 18641684
- VIM (vimentin): ExTRI2 (2 up, 0 down); PMID 34903321, 16083279, 30082913, 30454901
- CCNB1 (cyclin B1): ExTRI2 (4 up, 3 down); PMID 19028417, 15966895, 35378133, 18716061, 24983972, 35159005, 24277377
- E2F1 (E2F transcription factor 1): ExTRI2 (2 up, 0 down); PMID 20300951
- BCL2L1 (BCL2 like 1): ExTRI2; PMID 19891769, 22009326
- MMP10 (matrix metallopeptidase 10): ExTRI2 (3 up, 0 down); PMID 25889801
- RALB (RAS like proto-oncogene B): ExTRI2; PMID 29863884
- CDC42 (cell division cycle 42): ExTRI2; PMID 30082913
- MAP9 (microtubule associated protein 9): ExTRI2; PMID 17925329
- GDF15 (growth differentiation factor 15): ExTRI2; PMID 34902741
- CDK1 (cyclin dependent kinase 1): ExTRI2 (9 up, 2 down); PMID 17634283, 15966895, 18716061, 35378133, 20444701, 35159005, 20978655, 24277377 and 4 more
- FBN1 (fibrillin 1): ExTRI2; PMID 25749384
- ALDH1A1 (aldehyde dehydrogenase 1 family member A1): ExTRI2 (3 up, 0 down); PMID 28193222
- PTK2 (protein tyrosine kinase 2): ExTRI2 (5 up, 0 down); PMID 24778030, 22455777, 21590355, 26998095, 27373675
- ROCK1 (Rho associated coiled-coil containing protein kinase 1): ExTRI2; PMID 15178765
- STAT3 (signal transducer and activator of transcription 3): ExTRI2 (4 up, 1 down); PMID 24953013, 33754019, 36162649
- VEGFA (vascular endothelial growth factor A): ExTRI2 (4 up, 0 down); PMID 36977984, 24439602, 19060929
- IL2RA (interleukin 2 receptor subunit alpha): ExTRI2; PMID 27091106
- SRC (SRC proto-oncogene, non-receptor tyrosine kinase): ExTRI2 (2 up, 0 down); PMID 23334327, 28849180
- MYC (MYC proto-oncogene, bHLH transcription factor): ExTRI2 (16 up, 1 down); PMID 25284017, 14744757, 28114286, 34251762, 28417568, 26782714, 20890087, 7992246 and 7 more
- MMP13 (matrix metallopeptidase 13): ExTRI2; PMID 30811038
- MIR17HG (miR-17-92a-1 cluster host gene): ExTRI2 (2 up, 0 down); PMID 20300951
- FOXM1 (forkhead box M1): ExTRI2 (2 up, 1 down); PMID 31359594, 28114286, 35039475
- GZMB (granzyme B): ExTRI2; PMID 30778113
- YAP1 (Yes1 associated transcriptional regulator): ExTRI2 (3 up, 0 down); PMID 31160567, 27593935
- PLK1 (polo like kinase 1): ExTRI2 (28 up, 2 down); PMID 18615013, 18566290, 34759346, 24338364, 19390576, 26114094, 30021153, 33042612 and 22 more
- FOXK1 (forkhead box K1): ExTRI2; PMID 32550913, 33867847
- GPX4 (glutathione peroxidase 4): ExTRI2 (2 up, 0 down); PMID 31740746, 38027826
- LCK (LCK proto-oncogene, Src family tyrosine kinase): ExTRI2; PMID 27910998
- DROSHA (drosha ribonuclease III): ExTRI2 (2 up, 0 down); PMID 32859993
- FOXO1 (forkhead box O1): ExTRI2 (2 up, 1 down); PMID 23255113, 31888889
- TMEM147 (transmembrane protein 147): ExTRI2; PMID 37217070
- TERT (telomerase reverse transcriptase): ExTRI2; PMID 14744757
- ARPC1B (actin related protein 2/3 complex subunit 1B): ExTRI2; PMID 20603326
- SSH1 (slingshot protein phosphatase 1): ExTRI2; PMID 21045147
- CTNNB1 (catenin beta 1): ExTRI2 (7 up, 3 down); PMID 34565287, 19060929, 18667445, 25061104, 25749384, 34719108, 29760449, 27121204
- AR (androgen receptor): ExTRI2 (4 up, 0 down); PMID 20713353, 33158056
- RALA (RAS like proto-oncogene A): ExTRI2 (4 up, 0 down); PMID 29863884, 20003375, 22498113, 19901077
- CFL1 (cofilin 1): ExTRI2 (3 up, 0 down); PMID 21045147, 27003257, 33578795
- RALBP1 (ralA binding protein 1): ExTRI2; PMID 19901077
- CKS2 (CDC28 protein kinase regulatory subunit 2): ExTRI2; PMID 33669244
- BCL2 (BCL2 apoptosis regulator): ExTRI2 (7 up, 0 down); PMID 16617331, 24953013, 35466883, 33854602, 31703572, 20460511, 30431113
- EIF4E (eukaryotic translation initiation factor 4E): ExTRI2 (2 up, 1 down); PMID 28417568, 28073841
- RPS6KB1 (ribosomal protein S6 kinase B1): ExTRI2 (3 up, 0 down); PMID 30342037, 23026799
- STC1 (stanniocalcin 1): ExTRI2; PMID 32859993
- CDK2 (cyclin dependent kinase 2): ExTRI2; PMID 33545203
- MCL1 (MCL1 apoptosis regulator, BCL2 family member): ExTRI2; PMID 31703572
- XCL1 (X-C motif chemokine ligand 1): ExTRI2; PMID 35450345
- GOLGA4 (golgin A4): ExTRI2; PMID 37415951
- PTGDR (prostaglandin D2 receptor): ExTRI2; PMID 37217070
- LIMK2 (LIM domain kinase 2): ExTRI2 (2 up, 0 down); PMID 22492986
- MAPK1 (mitogen-activated protein kinase 1): ExTRI2 (2 up, 0 down); PMID 28849180, 20003375
- KIF4A (kinesin family member 4A): ExTRI2; PMID 31881080
- PPP1CC (protein phosphatase 1 catalytic subunit gamma): ExTRI2; PMID 34518881
- MYCN (MYCN proto-oncogene, bHLH transcription factor): ExTRI2 (4 up, 1 down); PMID 30153557, 31888889, 27837025, 19111882, 29678897, 10260097, 36601802
- IL2 (interleukin 2): ExTRI2 (3 up, 1 down); PMID 34251762, 27091106, 2785487, 3110283
- ATM (ATM serine/threonine kinase): ExTRI2 (2 up, 0 down); PMID 24480460
- SNAI1 (snail family transcriptional repressor 1): ExTRI2; PMID 33674749
- KLK3 (kallikrein related peptidase 3): ExTRI2; PMID 20713353
- PRL (prolactin): ExTRI2; PMID 34715887
- MMP7 (matrix metallopeptidase 7): ExTRI2 (3 up, 0 down); PMID 25889801
- CD69 (CD69 molecule): ExTRI2; PMID 27091106
- AKT1 (AKT serine/threonine kinase 1): ExTRI2 (17 up, 1 down); PMID 19891769, 23499911, 23634246, 16894566, 33867847, 28849180, 28269749, 34136086 and 6 more
- TPX2 (TPX2 microtubule nucleation factor): ExTRI2; PMID 33042612, 27624071, 21879811
- HNRNPK (heterogeneous nuclear ribonucleoprotein K): ExTRI2; PMID 31110205
- MOS (MOS proto-oncogene, serine/threonine kinase): ExTRI2; PMID 18614302
- IL6 (interleukin 6): ExTRI2 (2 up, 0 down); PMID 33043822
- PAK5 (p21 (RAC1) activated kinase 5): ExTRI2; PMID 25436453
- MMP2 (matrix metallopeptidase 2): ExTRI2 (10 up, 0 down); PMID 27125974, 22522455, 21590355, 22455777
- COL11A2 (collagen type XI alpha 2 chain): ExTRI2; PMID 31703572
- CCND1 (cyclin D1): ExTRI2 (3 up, 0 down); PMID 33854602, 27624071, 21410931
- AKT2 (AKT serine/threonine kinase 2): ExTRI2; PMID 16894566
- CDKN2A (cyclin dependent kinase inhibitor 2A): ExTRI2; PMID 32550913, 18372918
- CDC25B (cell division cycle 25B): ExTRI2 (2 up, 0 down); PMID 18677115, 32738522
- MTOR (mechanistic target of rapamycin kinase): ExTRI2 (5 up, 1 down); PMID 31406104, 25115395, 25183163, 23026799, 30050055
- PRF1 (perforin 1): ExTRI2; PMID 30778113
- MDK (midkine): ExTRI2; PMID 20003375
- MMP9 (matrix metallopeptidase 9): ExTRI2; PMID 34903321
- SNAI2 (snail family transcriptional repressor 2): ExTRI2 (2 up, 0 down); PMID 5762031, 25749384
- AQP7 (aquaporin 7): ExTRI2 (2 up, 0 down); PMID 26634435
- CDC25C (cell division cycle 25C): ExTRI2 (2 up, 0 down); PMID 30097580, 32518522, 24277377

Repressed targets (82):
- ACACA (acetyl-CoA carboxylase alpha): ExTRI2; PMID 33867847
- AIM2 (absent in melanoma 2): ExTRI2 (2 up, 2 down); PMID 34710506
- ATR (ATR checkpoint kinase): ExTRI2 (1 up, 1 down); PMID 24480460
- BAX (BCL2 associated X, apoptosis regulator): ExTRI2 (1 up, 3 down); PMID 18311783, 35466883, 23634246, 30431113, 23383195
- BBC3 (BCL2 binding component 3): ExTRI2 (0 up, 4 down); PMID 18311783, 18974145, 23383195
- BCL2L11 (BCL2 like 11): ExTRI2 (0 up, 3 down); PMID 33545203, 30342037, 26516156
- BRCA1 (BRCA1 DNA repair associated): ExTRI2; PMID 26831064, 24277377, 22492986
- BRCA2 (BRCA2 DNA repair associated): ExTRI2 (0 up, 4 down); PMID 20423983, 24277377
- BUB1B (BUB1 mitotic checkpoint serine/threonine kinase B): ExTRI2; PMID 15922328
- CASP3 (caspase 3): ExTRI2 (1 up, 4 down); PMID 33854602, 31703572, 35466883, 30342037, 30454901
- CCNA2 (cyclin A2): ExTRI2 (1 up, 1 down); PMID 23446853, 18716061
- CCND2 (cyclin D2): ExTRI2; PMID 27571708
- CCND3 (cyclin D3): ExTRI2; PMID 27571708
- CD274 (CD274 molecule): ExTRI2 (3 up, 6 down); PMID 34251762, 36928177, 37781397
- CDC20 (cell division cycle 20): ExTRI2; PMID 19276349
- CDC7 (cell division cycle 7): ExTRI2; PMID 32652013
- CDH1 (cadherin 1): ExTRI2 (1 up, 3 down); PMID 34903321, 30454901, 18667445, 25749384
- CDK4 (cyclin dependent kinase 4): ExTRI2; PMID 27571708
- CDKN1A (cyclin dependent kinase inhibitor 1A): ExTRI2 (0 up, 8 down); PMID 20423983, 18311783, 24242071, 15469940, 18974145, 24277377
- CENPA (centromere protein A): ExTRI2; PMID 29760389
- CHEK1 (checkpoint kinase 1): ExTRI2 (1 up, 1 down); PMID 24480460
- CHEK2 (checkpoint kinase 2): ExTRI2 (2 up, 1 down); PMID 24480460, 23383195
- CXCL10 (C-X-C motif chemokine ligand 10): ExTRI2; PMID 33523948
- CXCL11 (C-X-C motif chemokine ligand 11): ExTRI2; PMID 33523948
- DCTN6 (dynactin subunit 6): ExTRI2; PMID 24277377
- DDIT3 (DNA damage inducible transcript 3): ExTRI2; PMID 34176092
- EGFR (epidermal growth factor receptor): ExTRI2 (1 up, 1 down); PMID 27571708, 23520446
- EIF2A (eukaryotic translation initiation factor 2A): ExTRI2; PMID 34176092
- ESR1 (estrogen receptor 1): ExTRI2 (0 up, 6 down); PMID 24816249, 36892847, 29289986, 24166501, 27624071
- FBXL7 (F-box and leucine rich repeat protein 7): ExTRI2; PMID 28218735
- FOXO3 (forkhead box O3): ExTRI2; PMID 32004564
- GADD45A (growth arrest and DNA damage inducible alpha): ExTRI2; PMID 31122263
- GLI1 (GLI family zinc finger 1): ExTRI2; PMID 38225225
- GLIPR1 (GLI pathogenesis related 1): ExTRI2; PMID 23333597
- GSK3B (glycogen synthase kinase 3 beta): ExTRI2; PMID 19060929, 33629578
- H2AX (H2A.X variant histone): ExTRI2; PMID 24480460
- IFNG (interferon gamma): ExTRI2; PMID 34251762
- IL10 (interleukin 10): ExTRI2 (0 up, 2 down); PMID 32591441
- IL10RA (interleukin 10 receptor subunit alpha): ExTRI2; PMID 32591441
- IRF5 (interferon regulatory factor 5): ExTRI2; PMID 25227280
- KDM6B (lysine demethylase 6B): ExTRI2; PMID 29477140
- KIF2A (kinesin family member 2A): ExTRI2; PMID 19351716
- KRAS (KRas proto-oncogene, GTPase): ExTRI2 (1 up, 2 down); PMID 38225225, 29760449
- KRT1 (keratin 1): ExTRI2; PMID 22832491
- KRT14 (keratin 14): ExTRI2; PMID 22832491
- MAP1LC3A (microtubule associated protein 1 light chain 3 alpha): ExTRI2; PMID 23026799
- MLIP (muscular LMNA interacting protein): ExTRI2; PMID 24277377
- MLKL (mixed lineage kinase domain like pseudokinase): ExTRI2; PMID 28764929
- MXD1 (MAX dimerization protein 1): ExTRI2; PMID 36350697
- NFKBIA (NFKB inhibitor alpha): ExTRI2 (0 up, 2 down); PMID 19891769, 17308110, 33773562
- NKX3-1 (NK3 homeobox 1): ExTRI2 (0 up, 2 down); PMID 34625072
- NNMT (nicotinamide N-methyltransferase): ExTRI2 (0 up, 2 down); PMID 28102366
- NPY4R (neuropeptide Y receptor Y4): ExTRI2; PMID 33042612, 11551964
- NUMA1 (nuclear mitotic apparatus protein 1): ExTRI2; PMID 33275894, 36350697, 26832443, 23097092, 29222185
- OLA1 (Obg like ATPase 1): ExTRI2 (0 up, 2 down); PMID 37481721
- PADI2 (peptidyl arginine deiminase 2): ExTRI2; PMID 32248654
- PAK4 (p21 (RAC1) activated kinase 4): ExTRI2; PMID 27571708
- PARP1 (poly(ADP-ribose) polymerase 1): ExTRI2 (0 up, 4 down); PMID 28881569, 30342037, 35466883, 24277377, 30454901
- PIN1 (peptidylprolyl cis/trans isomerase, NIMA-interacting 1): ExTRI2 (0 up, 2 down); PMID 25662955, 23970419
- PKD2 (polycystin 2, transient receptor potential cation channel): ExTRI2; PMID 21670214
- PMAIP1 (phorbol-12-myristate-13-acetate-induced protein 1): ExTRI2 (0 up, 2 down); PMID 18311783, 18974145
- PPARGC1A (PPARG coactivator 1 alpha): ExTRI2; PMID 7992246
- PRKDC (protein kinase, DNA-activated, catalytic subunit): ExTRI2; PMID 28881569
- PTEN (phosphatase and tensin homolog): ExTRI2 (1 up, 2 down); PMID 29512701, 25444926, 15469940, 25428915
- RAD51 (RAD51 recombinase): ExTRI2 (2 up, 3 down); PMID 35917645, 24480460, 24277377
- RAF1 (Raf-1 proto-oncogene, serine/threonine kinase): ExTRI2; PMID 27571708
- RB1 (RB transcriptional corepressor 1): ExTRI2 (0 up, 2 down); PMID 20423983, 24277377
- RBM4 (RNA binding motif protein 4): ExTRI2 (1 up, 2 down); PMID 35361747, 37415951
- RIPK3 (receptor interacting serine/threonine kinase 3): ExTRI2; PMID 28764929
- SECISBP2L (SECIS binding protein 2 like): ExTRI2; PMID 31314582, 21566536
- SKP2 (S-phase kinase associated protein 2): ExTRI2 (0 up, 2 down); PMID 35831273
- SOD2 (superoxide dismutase 2): ExTRI2 (1 up, 3 down); PMID 30811038
- SQSTM1 (sequestosome 1): ExTRI2 (1 up, 1 down); PMID 23026799
- STAT1 (signal transducer and activator of transcription 1): ExTRI2 (1 up, 1 down); PMID 34522170
- STMN1 (stathmin 1): ExTRI2; PMID 22281755
- TFAP2A (transcription factor AP-2 alpha): ExTRI2 (0 up, 4 down); PMID 21829699
- THPO (thrombopoietin): ExTRI2 (0 up, 2 down); PMID 33754019
- TNFRSF10B (TNF receptor superfamily member 10b): ExTRI2; PMID 26152738
- TP53 (tumor protein p53): ExTRI2 (1 up, 22 down); PMID 29544896, 24242071, 24240108, 18311783, 17974987, 23201157, 21821029, 22862944 and 14 more
- TP73 (tumor protein p73): ExTRI2; PMID 30191522
- WEE1 (WEE1 G2 checkpoint kinase): ExTRI2; PMID 27571708
- WNT3A (Wnt family member 3A): ExTRI2 (2 up, 1 down); PMID 27341528

Targets with no sign in the literature, given a positive sign by the database's default rules (57):
- AQP2 (aquaporin 2): ExTRI2; PMID 35054947
- BOD1L1 (biorientation of chromosomes in cell division 1 like 1): ExTRI2; PMID 37609141
- CBX3 (chromobox 3): ExTRI2; PMID 26021315
- CCNE1 (cyclin E1): ExTRI2; PMID 25289861
- CDK6 (cyclin dependent kinase 6): ExTRI2; PMID 29760449
- CKAP5 (cytoskeleton associated protein 5): ExTRI2; PMID 18663358, 22891263
- CXCL5 (C-X-C motif chemokine ligand 5): ExTRI2; PMID 33848520
- DICER1 (dicer 1, ribonuclease III): ExTRI2; PMID 29760449
- DLGAP5 (DLG associated protein 5): ExTRI2; PMID 15987997, 18321990
- DNMT1 (DNA methyltransferase 1): ExTRI2; PMID 34522170
- E2F4 (E2F transcription factor 4): ExTRI2; PMID 29995440
- FADD (Fas associated via death domain): ExTRI2; PMID 21978935
- FAF1 (Fas associated factor 1): ExTRI2; PMID 18790738
- FOS (Fos proto-oncogene, AP-1 transcription factor subunit): ExTRI2; PMID 17926144
- FOXC2 (forkhead box C2): ExTRI2; PMID 37887278
- HAUS8 (HAUS augmin like complex subunit 8): ExTRI2; PMID 21705324
- HDAC6 (histone deacetylase 6): ExTRI2; PMID 35887096, 24694597
- HK2 (hexokinase 2): ExTRI2; PMID 32550913
- HMMR (hyaluronan mediated motility receptor): ExTRI2; PMID 28993511
- IL6R (interleukin 6 receptor): ExTRI2; PMID 35389552
- INCENP (inner centromere protein): ExTRI2; PMID 19357306
- INPP5E (inositol polyphosphate-5-phosphatase E): ExTRI2; PMID 33491761
- INSR (insulin receptor): ExTRI2; PMID 2574533, 3653562, 1968373, 2562832
- JAK2 (Janus kinase 2): ExTRI2; PMID 24953013
- KIF2C (kinesin family member 2C): ExTRI2; PMID 18663358, 25002679
- KRT33A (keratin 33A): ExTRI2; PMID 2474053
- L1CAM (L1 cell adhesion molecule): ExTRI2; PMID 33872388
- LATS2 (large tumor suppressor kinase 2): ExTRI2; PMID 15147269, 21788394
- LDHA (lactate dehydrogenase A): ExTRI2; PMID 32550913
- LDHB (lactate dehydrogenase B): ExTRI2; PMID 31804482
- LINC00299 (long independently transcribed non-coding RNA 299): ExTRI2; PMID 30734057
- MCRS1 (microspherule protein 1): ExTRI2; PMID 27192185
- NDC80 (NDC80 kinetochore complex component): ExTRI2; PMID 29187526
- NDEL1 (nudE neurodevelopment protein 1 like 1): ExTRI2; PMID 17850624
- NPDC1 (neural proliferation, differentiation and control 1): ExTRI2; PMID 22025197
- PHLDA1 (pleckstrin homology like domain family A member 1): ExTRI2; PMID 21807936, 22492986
- PKM (pyruvate kinase M1/2): ExTRI2; PMID 36198360
- POU6F1 (POU class 6 homeobox 1): ExTRI2; PMID 31665313
- RACGAP1 (Rac GTPase activating protein 1): ExTRI2; PMID 29760449
- RBBP8 (RB binding protein 8, endonuclease): ExTRI2; PMID 30202980
- SKI (SKI proto-oncogene): ExTRI2; PMID 26138431
- SOX8 (SRY-box transcription factor 8): ExTRI2; PMID 33867847
- SP7 (Sp7 transcription factor): ExTRI2; PMID 37887278
- SPAG5 (sperm associated antigen 5): ExTRI2; PMID 25009111
- SPOP (speckle type BTB/POZ protein): ExTRI2; PMID 33158056
- STC2 (stanniocalcin 2): ExTRI2; PMID 35389552
- TACC3 (transforming acidic coiled-coil containing protein 3): ExTRI2; PMID 17914111, 26134678, 23887685, 21788394, 24756365, 17545617, 22891263
- TCEA2 (transcription elongation factor A2): ExTRI2; PMID 35389552
- TGM2 (transglutaminase 2): ExTRI2; PMID 33872388
- TIFA (TRAF interacting protein with forkhead associated domain): ExTRI2; PMID 28069801
- TNF (tumor necrosis factor): ExTRI2; PMID 23936185
- TWIST1 (twist family bHLH transcription factor 1): ExTRI2; PMID 28167680
- UBE2D1 (ubiquitin conjugating enzyme E2 D1): ExTRI2; PMID 29760449
- UBQLN1 (ubiquilin 1): ExTRI2; PMID 37415951
- VHL (von Hippel-Lindau tumor suppressor): ExTRI2; PMID 23785518, 3880245
- WDR62 (WD repeat domain 62): ExTRI2; PMID 26713495
- YBX1 (Y-box binding protein 1): ExTRI2; PMID 32178290

Regulator: AURKA (aurora kinase A)
